L-histidine degradation into L-glutamate in Staphylococcus aureus (strain NCTC 8325 / PS 47)

Class: Amino-acid degradation

Sub-pathway: N-formimidoyl-L-glutamate from L-histidine
Step 1 of 3: Histidine ammonia-lyase, gene hutH (SAOUHSC_00008), UniProt Q2G2P7, EC 4.3.1.3
  L-histidine = trans-urocanate + NH4(+) [RHEA:21232]
  Location: Cytoplasm
  Evidence for the pathway: by sequence model
Step 3 of 3: Imidazolonepropionase, gene hutI (SAOUHSC_02606), UniProt Q2FVT6, EC 3.5.2.7
  4-imidazolone-5-propanoate + H2O = N-formimidoyl-L-glutamate [RHEA:23660]
  Cofactors: Zn(2+), Fe(3+)
  Location: Cytoplasm
  Function: Catalyzes the hydrolytic cleavage of the carbon-nitrogen bond in imidazolone-5-propanoate to yield N-formimidoyl-L-glutamate. It is the third step in the universal histidine degradation pathway.
  Evidence for the pathway: by sequence model

Sub-pathway: L-glutamate from N-formimidoyl-L-glutamate (hydrolase route)
Step 1 of 1: Formimidoylglutamase, gene hutG (SAOUHSC_02610), UniProt Q2FVT2, EC 3.5.3.8
  N-formimidoyl-L-glutamate + H2O = formamide + L-glutamate [RHEA:22492]
  Cofactors: Mn(2+)
  Evidence for the pathway: by sequence model
